MNXR187799: reaction in the MetaNetX namespace

Reaction: 2-oxocyclopiazonate (MNXM1368255) + Flavin (MNXM729101) + H2O (WATER) = Reduced flavin (MNXM728242) + O2 (MNXM735438) + alpha-cyclopiazonate (MNXM736223)
Not balanced or not checked.
Compounds:
- 2-oxocyclopiazonate (MNXM1368255; seedM:cpd34336), C20H19N2O4, charge -1, SMILES CC(=O)C1=C([O-])[C@@H]2[C@H]3C4C(=O)NC5=CC=CC(=C54)C[C@H]3C(C)(C)N2C1=O
- Flavin (MNXM729101; seedM:cpd11630), C12H9N4O2*, charge 0, SMILES [*]N1C2=CC(C)=C(C)C=C2N=C2C(=O)NC(=O)N=C21
- H2O (WATER; mnx:WATER), H2O, charge 0, SMILES [H]O[H]
- Reduced flavin (MNXM728242; seedM:cpd21035), C12H11N4O2*, charge 0, SMILES [*]N1C2=CC(C)=C(C)C=C2NC2C(=O)NC(=O)N=C21
- O2 (MNXM735438; chebi:15379), O2, charge 0, SMILES O=O
- alpha-cyclopiazonate (MNXM736223; chebi:58256), C20H19N2O3, charge -1, SMILES C/C([O-])=C1\C(=O)[C@@H]2[C@H]3C4=CNC5=CC=CC(=C54)C[C@H]3C(C)(C)N2C1=O

The same reaction in each source database:
- ModelSEED rxn48077: O2 + alpha-Cyclopiazonate + Reduced flavin = H2O + H+ + Flavin + 2-oxocyclopiazonate
